Pathway figure: Comparative analysis of seed transcriptomes of ambient ozone-fumigated 2 different rice cultivars
Paper: Comparative analysis of seed transcriptomes of ambient ozone-fumigated 2 different rice cultivars. Kyoungwon Cho, et al. Plant Signal Behav. 2013 Nov;8(11):e26300. PMC4091349

Caption: Figure 4A. Overviews of metabolism pathways of ambient O3-responsive genes in seeds of an O3-totlerant cultivar, Koshihikari (A) and a sensitive cultivar, Takanari (B). Significant fold changes in non-redundant 615 genes were transformed to Log2-(fold) and mapped on various metabolic pathways using the MapMan tool. Small red, blue and dark gray squares within each metabolism pathway (large light gray boxes) indicate upregulation, downregulation and no detection of mapped genes in a given cultivar, respectively. Of the displayed pathways, major biochemical process such as starch-sucrose metabolism, glycolysis, the TCA cycle, and GABA shunt are indicated by arrows and the corresponding metabolites are indicated as circles. Solid red, blue, and black arrows indicate upregulation, downregulation, and no detection of relevant genes for each metabolic reaction in a given cultivar, respectively. Dotted arrows mean that genes related to the mapped reactions is not detected in both cultivars. Abbreviations: G-6-P: glucose-6-phosphate, F-6-P: fructose-6-phosphate, Glycerate-2-P: glycerate-2-phosphate, PEP: phosphoenolpyruvate, Gln: glutamine, Glu: glutamate, GABA: gamma-aminobutyric acid, Sar: Sarcosine (N-methylglycine), Gly: Glycine, Ser: Serine, O-Acetylser: O-Acetyl-l-serine, Cys: Cysteine, Homoser: Homoserine, Pi-homoser: Phosphohomoserine, Homocys: Homocysteine, Met: Methionine, Thr: Threonine, Ile: Isoleucine, Tyr: Tyrosine, Phe: Phenylalanine.
